Pathway figure: Transition-Metal-Catalyzed Diarylation of Isocyanides with Triarylbismuthines for the Selective Synthesis of Imine Derivatives
Paper: PMC8348920
